EC 2.7.7.52: RNA uridylyltransferase

Other names: terminal uridylyltransferase; TUT
Class: Transferases (EC 2.-.-.-) > Transferring phosphorus-containing groups (EC 2.7.-.-) > Nucleotidyltransferases (EC 2.7.7.-)
Reaction catalysed:
- RNA(n) + UTP = RNA(n)-3'-uridine ribonucleotide + diphosphate
Rhea reactions: RNA(n) + UTP = RNA(n)-3'-uridine ribonucleotide + diphosphate (RHEA:14785)
Comments:
- Requires an oligoribonucleotide or polyribonucleotide with a free terminal 3'-OH as a primer.
Cofactors recorded on its proteins: Mg(2+) (21), Mn(2+) (19)

Swiss-Prot proteins (22 in 14 organisms):
- Ailuropoda melanoleuca (Giant panda): TUT1 (D2HS90)
- Arabidopsis thaliana (Mouse-ear cress): HESO1 (Q5XET5), URT1 (O64642)
- Bos taurus (Bovine): TUT1 (Q1JPD6)
- Caenorhabditis elegans: usip-1 (Q23652)
- Danio rerio (Zebrafish) (Brachydanio rerio): tut1 (Q4KMD7)
- Drosophila melanogaster (Fruit fly): Tailor (Q9VI58)
- Homo sapiens (Human): TUT1 (Q9H6E5), TUT4 (Q5TAX3), TUT7 (Q5VYS8)
- Leishmania tarentolae (Sauroleishmania tarentolae): KRET1 (Q8WQX6)
- Mus musculus (Mouse): Tut1 (Q8R3F9), Tut4 (B2RX14), Tut7 (Q5BLK4)
- Rattus norvegicus (Rat): Tut1 (Q3MHT4)
- Schizosaccharomyces pombe (strain 972 / ATCC 24843) (Fission yeast): cid1 (O13833)
- Trypanosoma brucei brucei: KRET1 (Q8WQX5), KRET2 (Q86MV5), TUT3 (Q6B9Y8), MEAT1 (C7AJA4)
- Trypanosoma brucei brucei (strain 927/4 GUTat10.1): TUT4 (Q381M1)
- Xenopus tropicalis (Western clawed frog) (Silurana tropicalis): tut1 (A9JTS5)
